Organism: Homo sapiens

Steps, following the curated links (steps without a link are placed after those that make their inputs):

1. Arachidonate oxidised to PGG2
Prostaglandin G/H synthase PTGS1 exhibits a dual catalytic activity, a cyclooxygenase and a peroxidase. The cyclooxygenase function catalyzes the initial conversion of arachidonate to an intermediate, prostaglandin G2 (PGG2) (Hamberg et al. 1974, Nugteren 1973).
Inputs: 2 O2 + AA
Outputs: PGG2
Location: endoplasmic reticulum lumen
Catalyst: PTGS1 dimer [endoplasmic reticulum membrane], prostaglandin-endoperoxide synthase activity (EC 1.14.99.1)
Where:
  AA = arachidonate
  PGG2 = prostaglandin G2(1-)
  PTGS1 dimer = complex of heme b, 2 PTGS1
References, PMID: 4521806, 4776443
Follows, from another pathway: PLA2G4A (cPLA2) hydrolyzes phosphatidylcholine
Leads to: step 2

2. PGG2 is reduced to PGH2 by PTGS1
Prostaglandin G/H synthase 1 (PTGS1) exhibits a dual catalytic activity, a cyclooxygenase and a peroxidase. The peroxidase function converts prostaglandin G2 (PGG2) to prostaglandin H2 (PGH2) via a two-electron reduction (Hamberg et al. 1973, Hla & Neilson 1992, Swinney et al. 1997, Barnett et al. 1994).
Inputs: PGG2 + AH2
Outputs: H2O + PGH2 + A
Location: endoplasmic reticulum lumen
Catalyst: PTGS1 dimer [endoplasmic reticulum membrane], peroxidase activity (EC 1.11.1.7)
Where:
  AH2 = hydrogen donor
  PGH2 = prostaglandin H2(1-)
  A = hydrogen acceptor
References, PMID: 9139685, 1380156, 4514999, 7947975
Leads to: step 24, step 27, step 5, step 29, step 19

3. Arachidonate oxidised to PGG2
Prostaglandin G/H synthase PTGS2 exhibits a dual catalytic activity, a cyclooxygenase and a peroxidase. The cyclooxygenase function catalyzes the initial conversion of arachidonate to an intermediate, prostaglandin G2 (PGG2) (Hamberg et al. 1974, Nugteren 1973).
Inputs: 2 O2 + AA
Outputs: PGG2
Location: endoplasmic reticulum lumen
Catalyst: PTGS2 dimer [endoplasmic reticulum membrane], prostaglandin-endoperoxide synthase activity (EC 1.14.99.1)
Where:
  PTGS2 dimer = complex of heme b, 2 PTGS2
References, PMID: 4521806, 4776443
Follows, from another pathway: PLA2G4A (cPLA2) hydrolyzes phosphatidylcholine
Leads to: step 4

4. PGG2 is reduced to PGH2 by PTGS2
Prostaglandin G/H synthase 2 (PTGS2) exhibits a dual catalytic activity, a cyclooxygenase and a peroxidase. The peroxidase function converts prostaglandin G2 (PGG2) to prostaglandin H2 (PGH2) via a two-electron reduction (Hamberg et al. 1973, Hla & Neilson 1992, Swinney et al. 1997, Barnett et al. 1994).
Inputs: PGG2 + AH2
Outputs: H2O + PGH2 + A
Location: endoplasmic reticulum lumen
Catalyst: PTGS2 dimer [endoplasmic reticulum membrane], peroxidase activity (EC 1.11.1.7)
Activators (+): MNA [cytosol]
Negative regulators: PTGS2 dimer:PTGS2 inhibitors [endoplasmic reticulum membrane]
Where:
  MNA = 1-methylnicotinamide
  PTGS2 dimer:PTGS2 inhibitors = complex of PTGS2 dimer, PTGS2 inhibitors
  PTGS2 inhibitors = any of benzquinamide, carprofen, celecoxib, etodolac, etoricoxib, lumiracoxib, rofecoxib, valdecoxib
  benzquinamide = benzquinamide [Guide to Pharmacology:7124]
  carprofen = carprofen [Guide to Pharmacology:7141]
  celecoxib = celecoxib [Guide to Pharmacology:2892]
  etodolac = etodolac [Guide to Pharmacology:7185]
  etoricoxib = etoricoxib [Guide to Pharmacology:2896]
  lumiracoxib = lumiracoxib [Guide to Pharmacology:2897]
  rofecoxib = rofecoxib [Guide to Pharmacology:2893]
  valdecoxib = valdecoxib [Guide to Pharmacology:2894]
References, PMID: 9139685, 1380156, 4514999, 7947975
Leads to: step 24, step 27, step 5, step 29, step 19

5. PGH2 diffuses from the endoplasmic reticulum lumen to the cytosol
PGH2 moves from the endoplasmic reticulum to the cytosol. The mechanism of this movement has not been determined and could could simply be diffusion through the ER membrane. No transporter localized to intracellular membranes with specificity for PGH2 has been identified.
Inputs: PGH2 [endoplasmic reticulum lumen]
Outputs: PGH2 [cytosol]
References, PMID: 20346915
Leads to: step 6, step 17, step 15, step 18

6. PGH2 is isomerised to PGE2 by PTGES
Prostaglandin E synthase (PTGES) requires glutathione (GSH) as an essential cofactor for its enzymatic activity, and together they isomerise prostaglandin H2 (PGH2) to prostaglandin E2 (PGE2) (Jegerschold et al. 2008). After PGH2 has been produced by the prostaglandin G/H synthases (PTGS1 and 2) on the lumenal side of the endoplasmic reticulum, it diffuses through the membrane to the active site of PTGES located on the cytoplasmic side.
Inputs: PGH2
Outputs: PGE2
Location: cytosol
Catalyst: PTGES trimer [endoplasmic reticulum membrane], prostaglandin-E synthase activity (EC 5.3.99.3)
Where:
  PGE2 = prostaglandin E2(1-)
  PTGES trimer = complex of 3 PTGES, 3 GSH
  GSH = glutathione
References, PMID: 18682561
Leads to: step 7

7. PGE2 is dehydrated to PGA2
Cyclopentenone prostaglandins comprise a family of molecules that are formed by dehydration of hydroxyl moieties in prostaglandin E2 (PGE2) and prostaglandin D2 (PGD2). Dehydration of PGE2 leads to prostaglandin A2 (PGA2) (Hamberg & Samuelsson B 1966, Amin 1989).
Inputs: PGE2
Outputs: PGA2 + H2O
Location: cytosol
Catalyst: hydro-lyase, hydro-lyase activity (EC 4.2.1)
Where:
  PGA2 = prostaglandin A2(1-)
References, PMID: 5903721, 2717650
Leads to: step 8

8. PGA2 is isomerised to PGC2
Dehydration in the cyclopentane ring of prostaglandin E2 (PGE2) yields prostaglandin A2 (PGA2) followed by isomerization of the double bond to yield the unstable compound prostaglandin C2 (PGC2) (Straus & Glass, 2001).
Inputs: PGA2
Outputs: PGC2
Location: cytosol
Catalyst: isomerase, isomerase activity (EC 5)
Where:
  PGC2 = prostaglandin C2(1-)
References, PMID: 11301410
Leads to: step 10, step 9

9. PGA2 is dehydrated to 15d-PGA2
The non-enzymatic dehydration of prostaglandin A2 (PGA2) into 15-deoxy prostaglandin A2 (15d-PGA2) which occurs in mice (Petrova et al. 1999) is inferred in humans.
Inputs: PGA2
Outputs: 15d-PGA2 + H2O
Location: cytosol
Where:
  15d-PGA2 = 15-deoxy-Delta(12,14)-prostaglandin A2
References, PMID: 10200320

10. PGC2 is isomerised to PGB2
Isomerization of the double bond in prostaglandin A2 (PGA2) forms prostaglandin C2 (PGC2). This is an unstable compound which undergoes a second isomerization to yield prostaglandin B2 (PGB2) (Straus & Glass, 2001).
Inputs: PGC2
Outputs: PGB2
Location: cytosol
Catalyst: isomerase, isomerase activity (EC 5)
Where:
  PGB2 = prostaglandin B2(1-)
References, PMID: 11301410

11. PGH2 is isomerised to PGD2 by HPGDS
Prostaglandin D2 (PGD2) is a structural isomer of prostaglandin E2 (PGE2). There is a 9-keto and 11-hydroxy group on PGE2 with these substituents reversed on PGD2. PGD2 is formed by two evolutionarily distinct, but functionally convergent, prostaglandin D synthases: lipocalin-type prostaglandin-D synthase aka Prostaglandin-H2 D-isomerase (PTDGS) and hematopoietic prostaglandin D synthase (HPGDS). One of the main differences between these two proteins is that HPGDS requires glutathione (GSH) for catalysis while PTDGS can function without this cofactor. Here, HPGDS with GSH promotes the isomerisation of prostaglandin H2 (PGH2) to prostaglandin D2 (PGD2) (Jowsey et al. 2001, Inoue et al. 2003).
Inputs: PGH2
Outputs: PGD2
Location: cytosol
Catalyst: HPGDS dimer, prostaglandin-D synthase activity (EC 5.3.99.2)
Where:
  PGD2 = prostaglandin D2(1-)
  HPGDS dimer = complex of 2 GSH, 2 HPGDS
References, PMID: 12627223, 11672424
Leads to: step 14, step 12

12. PGD2/E2/F2a is oxidised to 15k-PGD2/E2/F2a by HPGD
15-Hydroxyprostaglandin dehydrogenase (HPGD) oxidises prostaglandins D2 (PGD2), E2 (PGE2), and F2alpha (PGF2a) to 15-keto-prostaglandin D2 (15k-PGD2), E2 (15k-PGE2), and F2alpha (15k-PGF2a) respectively (Cho et al. 2006). This reaction is inferred from rabbits (Bergholte & Okita 1986).
Inputs: PGD2/E2/F2a + NAD
Outputs: NADH + 15k-PGD2,15k-PGE2,15k-PGF2a + H+
Location: cytosol
Catalyst: HPGD dimer, 15-hydroxyprostaglandin dehydrogenase (NAD+) activity (EC 1.1.1.141)
Where:
  PGD2/E2/F2a = any of PGD2, PGE2, PGF2a
  PGF2a = prostaglandin F2alpha(1-)
  15k-PGD2,15k-PGE2,15k-PGF2a = any of 15k-PGD2, 15k-PGE2, 15k-PGF2a
  15k-PGD2 = 15-dehydro-prostaglandin D2(1-)
  15k-PGE2 = 15-dehydro-prostaglandin E2(1-)
  15k-PGF2a = 15-oxoprostaglandin F2alpha(1-)
  HPGD dimer = complex of 2 HPGD
References, PMID: 3954355, 16828555
Leads to: step 13

13. 15k-PGE2/F2a is reduced to dhk-PGE2/F2a by PTGR1
Prostaglandin reductase 2 (PTGR2) is a 13-prostaglandin reductase which metabolises eicosanoids by catalysing NADH/NADPH-dependant double bond reduction in 15-keto-prostaglandin E2 (15k-PGE2) and F2alpha (15k-PGF2a) to produce 13,14-dihydro-15-keto-prostaglandin E2 (dhk-PGE2) and F2alpha (dhk-PGF2a) respectively (Wu et al. 2008). This has been inferred from the reaction event in mice involving prostaglandin reductase 2 (Ptgr2) (Chou et al. 2007).
Inputs: NADPH + 15k-PGE2,15k-PGF2a + H+
Outputs: dhk-PGE2,dhk-PGF2a + NADP+
Location: cytosol
Catalyst: PTGR2, 15-oxoprostaglandin 13-reductase [NAD(P)+] activity (EC 1.3.1.48)
Where:
  15k-PGE2,15k-PGF2a = any of 15k-PGE2, 15k-PGF2a
  dhk-PGE2,dhk-PGF2a = any of dhk-PGE2, dhk-PGF2a
  dhk-PGE2 = 13,14-dihydro-15-oxo-prostaglandin E2(1-)
  dhk-PGF2a = 13,14-dihydro-15-keto-PGF2alpha(1-)
References, PMID: 17449869, 19000823

14. PGD2 is reduced to 11-epi-PGF2a by AKRIC3
Aldo-keto reductase family 1 member C3 (AKR1C3) aka PGFS is the enzyme involved in NADPH-dependent prostaglandin D2 11-keto reductase activity of reducing prostaglandin D2 (PGD2) to 11-epi-Prostaglandin F2alpha (11-epi-PGF2a) (Liston & Roberts 1985, Koda et al. 2004, Byrns et al. 2010).
Inputs: NADPH + PGD2 + H+
Outputs: 11epi-PGF2a + NADP+
Location: cytosol
Catalyst: AKR1C3, prostaglandin D2 11-ketoreductase activity (EC 1.1.1.188)
Where:
  11epi-PGF2a = 11-epi-prostaglandin F2alpha(1-)
References, PMID: 20036328, 15047184, 3862115

15. prostaglandin H2 => prostaglandin E2
Prostaglandin E2 (PGE2) is the most abundant prostanoid in the body and is a major mediator of inflammation in diseases such as osteoarthritis and rheumatoid arthritis. The product of arachidonate, prostaglandin H2 (PGH2) serves as the substrate for the isomerization to PGE2. The conversion is carried out by prostaglandin E synthases. Of the three forms, two are predominanly cytosolic. Prostaglandin E synthase 3 (PTGES3) is also called cytosolic prostaglandin E2 synthase (cPGES). Prostaglandin E synthase 2 (mPGES-2, PTGES2) is synthesized as a Golgi membrane-associated protein which undergoes a spontaneous cleavage of the N-terminal hydrophobic domain leading to a truncated mature cytosolic protein.
Inputs: PGH2
Outputs: PGE2
Location: cytosol
Catalyst: PTGES2(88-377), PTGES3, prostaglandin-E synthase activity (EC 5.3.99.3)
Where:
  PTGES2(88-377), PTGES3 = any of PTGES2(88-377), PTGES3
References, PMID: 10922363, 12835322

16. PGE2 is converted to PGF2a by CBR1
Carbonyl reductase (CBR1) aka prostaglandin 9-keto reductase inactivates prostaglandin E2 (PGE2) by converting it to prostaglandin F2alpha (PGF2a) (Wermuth 1981, Miura et al. 2008).
Inputs: NADPH + PGE2 + H+
Outputs: PGF2a + NADP+
Location: cytosol
Catalyst: CBR1, prostaglandin E2 9-reductase activity (EC 1.1.1.189)
References, PMID: 7005231, 18493841

17. PGH2 is reduced to PGF2a by AKR1C3
Aldo-keto reductase family 1 member C3 (AKR1C3) aka PGFS is responsible for the reduction of prostaglandin H2 (PGH2) to prostaglandin F2alpha (PGF2a) (Suzuki-Yamamoto et al. 1999, Komoto et al. 2004, Komoto et al. 2006). There is an additional way of achieving this reaction involving the prostamide/prostaglandin F synthase, FAM213B and thioredoxin (TRX).
Inputs: NADPH + PGH2 + H+
Outputs: PGF2a + NADP+
Location: cytosol
Catalyst: AKR1C3, prostaglandin H2 endoperoxidase reductase activity
References, PMID: 10622721, 14979715, 16475787

18. PGH2 is reduced to PGF2a by FAM213B
Prostamide/prostaglandin F synthase, FAM213B and thioredoxin (TXN) are the proteins involved in the reduction of prostaglandin H2 (PGH2) to prostaglandin F2alpha (PGF2a) (Moriuchi et al. 2008, Yoshikawa et al. 2011). This reaction has been inferred from an event in mice. An additional way of achieving this reaction involves the protein aldo-keto reductase family 1 member C3 (AKR1C3) aka PGFS.
Inputs: TXN-S2H2 + PGH2
Outputs: PGF2a + TXN-S2
Location: cytosol
Catalyst: FAM213B (PRXL2B), oxidoreductase activity (EC 1)
Where:
  TXN-S2H2 = thioredoxin dithiol
  TXN-S2 = thioredoxin disulfide
References, PMID: 18006499, 20950588

19. PGH2 is isomerised to PGD2 by PTGDS
Prostaglandin D2 (PGD2) is a structural isomer of prostaglandin E2 (PGE2). There is a 9-keto and 11-hydroxy group on PGE2 with these substituents reversed on PGD2. PGD2 is formed by two evolutionarily distinct, but functionally convergent, prostaglandin D synthases: lipocalin-type prostaglandin-D synthase aka Prostaglandin-H2 D-isomerase (PTDGS) and hematopoietic prostaglandin D synthase (HPGDS). One of the main differences between these two proteins is that HPGDS requires glutathione (GSH) for catalysis while PTDGS can function without this cofactor. Here, PTDGS promotes the isomerisation of prostaglandin H2 (PGH2) to prostaglandin D2 (PGD2) (Zhou et al. 2010).
Inputs: PGH2
Outputs: PGD2
Location: endoplasmic reticulum lumen
Catalyst: PTGDS [endoplasmic reticulum membrane], prostaglandin-D synthase activity (EC 5.3.99.2)
References, PMID: 20667974
Leads to: step 23, step 20

20. PGD2 is dehydrated to PGJ2
Analogous to prostaglandin E2 (PGE2), dehydration of the prostaglandin D2 (PGD2) prostane ring forms prostaglandin J2 (PGJ2) (Monneret et al. 2002).
Inputs: PGD2
Outputs: PGJ2 + H2O
Location: endoplasmic reticulum lumen
Where:
  PGJ2 = prostaglandin J2(1-)
References, PMID: 11907120
Leads to: step 21

21. PGJ2 is isomerised to delta12-PGJ2
Delta-12-prostaglandin J2 (delta12-PGJ2) is an isomerisation product of prostaglandin J2 (PGJ2) (Monneret et al. 2002).
Inputs: PGJ2
Outputs: delta12-PGJ2
Location: endoplasmic reticulum lumen
Catalyst: oxidoreductase [cytosol], intramolecular oxidoreductase activity, transposing C=C bonds (EC 5.3.3)
Where:
  delta12-PGJ2 = 13,14-dihydro-Delta(12)-prostaglandin J2(1-)
References, PMID: 11907120
Leads to: step 22

22. Delta12-PGJ2 is dehydrated to 15d-PGJ2
15-Deoxy-delta(12,14)-PDJ2 (15d-PGJ2) is a dehydration product of delta-12-prostaglandin J2 (delta12-PGJ2) (Monneret et al. 2002).
Inputs: delta12-PGJ2
Outputs: 15d-PGJ2 + H2O
Location: endoplasmic reticulum lumen
Where:
  15d-PGJ2 = 15-deoxy-Delta(12,14)-prostaglandin J2(1-)
References, PMID: 11907120

23. PGD2 is dehydrated to 15d-PGD2
15-Deoxy-delta 12,14-prostaglandins D2 (15d-PGD2) is a dehydrated form of prostaglandin D2 (PGD2) (Monneret et al. 2002).
Inputs: PGD2
Outputs: H2O + 15d-PGD2
Location: endoplasmic reticulum lumen
Where:
  15d-PGD2 = 15-deoxy-Delta(12,14)-prostaglandin D2
References, PMID: 11907120

24. TBXAS1 isomerises PGH2 to TXA2
Thromboxane synthase (TBXAS1) aka CYP5A1 mediates the isomerisation of prostaglandin H2 (PGH2) to thromboxane A2 (TXA2) (Miyata et al. 2001, Chevalier et al. 2001). This reaction is not coupled with any P450 reductase proteins nor consumes NADPH.
Inputs: PGH2
Outputs: TXA2
Location: endoplasmic reticulum lumen
Catalyst: TBXAS1 [endoplasmic reticulum membrane], thromboxane-A synthase activity (EC 5.3.99.5)
Where:
  TXA2 = thromboxane A2(1-)
References, PMID: 7925341, 11465543
Leads to: step 25

25. TXA2 is hydrolysed to TXB2
Thromboxane A2 (TXA2) contains an unstable ether linkage that is rapidly hydrolysed under aqueous conditions to form the biologically inert thromboxane B2 (TXB2) (Wang et al. 2001, Hamberg et al. 1975), which is excreted.
Inputs: H2O + TXA2
Outputs: TXB2
Location: endoplasmic reticulum lumen
Where:
  TXB2 = thromboxane B2(1-)
References, PMID: 11297515, 1059088
Leads to: step 26

26. TXB2 is converted to 11dh-TXB2 by TXDH
Thromboxane B2 (TXB2) undergoes dehydrogenation at C-11 to form 11-dehydro-thromboxane B2 (11dh-TXB2). The enzyme responsible for catalysis has been termed 11-dehydroxythromboxane B2 dehydrogenase (TXDH) (Kumlin & Granström 1986, Catella et al. 1986, Westlund et al. 1994). The human TXDH isoform has not been cloned but 11dh-TXB2 has been detected in various experiments.
Inputs: TXB2 + NAD
Outputs: 11dh-TXB2 + NADH + H+
Location: endoplasmic reticulum lumen
Catalyst: TXDH, 11-hydroxythromboxane B2 dehydrogenase activity
Where:
  11dh-TXB2 = 11-dehydro-thromboxane B2(1-)
References, PMID: 8200461, 3823488, 3461463

27. PTGIS, CYP8A1 isomerise PGH2 to PGI2
Prostacyclin synthase (PTGIS) aka CYP8A1 mediates the isomerisation of prostaglandin H2 (PGH2) to prostaglandin I2 (PGI2) aka prostacyclin (Wada et al. 2004). This reaction is not coupled with any P450 reductase proteins nor consumes NADPH. Experiments on rats with thrombolytic models suggest endogenous MNA could be a stimulator of the COX2/PGI2 pathway and thus regulate an anti-thrombotic effect (Chlopicki et al. 2007).
Inputs: PGH2
Outputs: PGI2
Location: endoplasmic reticulum lumen
Catalyst: PTGIS,CYP8B1 [endoplasmic reticulum membrane], prostaglandin-I synthase activity (EC 5.3.99.4)
Where:
  PGI2 = prostaglandin I2(1-)
  PTGIS,CYP8B1 = any of PTGIS, CYP8B1
References, PMID: 15115769, 17641676
Leads to: step 28

28. PGI2 is hydrolysed to 6k-PGF1a
The ring in prostaglandin I2 (PGI2) aka prostacyclin is highly labile and rapidly hydolyses to form the stable but biologically inactive 6-keto-prostaglandin F1alpha (6k-PGF1a) (Wada et al. 2004). PGI2 and 6k-PGF1a are often used interchangeably in the literature.
Inputs: H2O + PGI2
Outputs: 6k-PGF1a
Location: endoplasmic reticulum lumen
Where:
  6k-PGF1a = 6-oxoprostaglandin F1alpha(1-)
References, PMID: 15115769

29. PGH2 is degraded to 12S-HHT and MDA by TBXAS1
Thromboxane synthase (TBXAS1) aka CYP5A1 facilitates rearrangement of the PGH2 endoperoxide bridge by a complementary mechanism to prostacyclin synthase, interacting with the C-9 oxygen to promote endoperoxide bond cleavage. The C-11 oxygen radical initiates intramolecular rearrangement, resulting in either the formation of thromboxane A2 (TXA2) or 12-hydroxyheptadecatrienoic acid (12S-HHT) and malonaldehyde (MDA) (Wang et al. 2001).
Inputs: PGH2
Outputs: 12S-HHT + MDA
Location: endoplasmic reticulum lumen
Catalyst: TBXAS1 [endoplasmic reticulum membrane], 12-hydroxyheptadecatrienoic acid synthase activity
Where:
  12S-HHT = 12(S)-HHTrE(1-)
  MDA = malonaldehyde
References, PMID: 11297515

30. PTGS2 dimer binds PTGS inhibitors
Inhibition of PTGS2 in cells involved in inflammation, fever, and pain explains the therapeutic activity of non-specific PTGS inhibitors (flurbiprofen, diclofenac, meclofenamic acid, nimesulide, ketoprofen, ibuprofen, naproxen, ketorolac, mefenamic acid, oxaprozin, phenylbutazone, piroxicam, suprofen) which show good anti-inflammatory and analgesic efficiency. Due to their simultaneous inhibition of PTGS1, they have side effects like ulcers and upper gastrointestinal complications, as well as increased heart attack and stroke risk (Grosser et al, 2017).
Inputs: PTGS2 dimer [endoplasmic reticulum membrane] + PTGS inhibitors [cytosol]
Outputs: PTGS2 dimer:PTGS inhibitors [endoplasmic reticulum membrane]
Where:
  PTGS inhibitors = any of Ansaid®, GP-45840, CL-583, R-805, ketoprofen, U-18573, naproxen, ketorolac, CI-473, WY-21743, phenylbutazone, CP-16171, R-25061, APAP
  Ansaid® = flurbiprofen [Guide to Pharmacology:4194]
  GP-45840 = diclofenac [Guide to Pharmacology:2714]
  CL-583 = meclofenamic acid [Guide to Pharmacology:7219]
  R-805 = nimesulide [Guide to Pharmacology:7401]
  ketoprofen = ketoprofen [Guide to Pharmacology:4795]
  U-18573 = ibuprofen [Guide to Pharmacology:2713]
  naproxen = naproxen [Guide to Pharmacology:5230]
  ketorolac = ketorolac [Guide to Pharmacology:6661]
  CI-473 = mefenamic acid [Guide to Pharmacology:2593]
  WY-21743 = oxaprozin [Guide to Pharmacology:7252]
  phenylbutazone = phenylbutazone [Guide to Pharmacology:7270]
  CP-16171 = piroxicam [Guide to Pharmacology:7273]
  R-25061 = suprofen [Guide to Pharmacology:7298]
  APAP = paracetamol [Guide to Pharmacology:5239]
  PTGS2 dimer:PTGS inhibitors = complex of PTGS2 dimer, PTGS inhibitors
References, PMID: 21467029, 28710775, 10966456, 8901870
Follows, from another pathway: APAP translocates from extracellular region to cytosol

31. PTGS1 dimer binds PTGS1 Inhibitors
Prostaglandins are involved in physiological functions such as protecting the stomach mucosa, platelet aggregation and regulating kidney function. They also play pathological roles in inflammation, fever and pain (Ricciotti & FitzGerald 2011). Cyclooxygenase enzymes mediate the production of protaglandins. Prostaglandin G/H synthase 1 (PTGS1, cyclooxygenase 1, COX1) is a mainly constitutively expressed enzyme that acts in a 'housekeeping' fashion producing prostaglandins for physiological functions whereas prostaglandin G/H synthase 2 (PTGS2, cyclooxygenase 2, COX2) is an inducible form which mediates protaglandin production for inflammation.
In 1971, John R Vane showed that the pharmacological actions of aspirin and similar nonsteroid anti-inflammatory drugs (NSAIDs) were due to the inhibition of cyclooxygenase (Vane 1971). Thus, aspirin-like drugs exert their anti-inflammatory, antipyretic and analgesic effects by the inhibition of cyclooxygenase (Vane & Botting 1997, Botting 2006). The beneficial actions of NSAIDs can be associated with inhibition of COX2 whereas their harmful side effects are associated with inhibition of COX1 therefore developing drugs with a high COX2 specificity is advantageous (Cryer & Feldman 1998, Warner et al. 1999, García-Rayado et al. 2018, Saad & Matthew 2020).
Most NSAIDs possess some or all of antipyretic, analgesic and anti-inflammatory properties and are used to treat rheumatic and osteoarthritic conditions, pain, inflammation and fever (Botting 2006, Crofford 2013).
Inputs: PTGS1 dimer [endoplasmic reticulum membrane] + PTGS1 Inhibitors [cytosol]
Outputs: PTGS1 dimer:PTGS1 Inhibitors [endoplasmic reticulum membrane]
Where:
  PTGS1 Inhibitors = any of meloxicam, indomethacin, R-805, APAP, bromfenac, fenoprofen
  meloxicam = meloxicam [Guide to Pharmacology:7220]
  indomethacin = indomethacin [Guide to Pharmacology:1909]
  bromfenac = bromfenac [Guide to Pharmacology:7131]
  fenoprofen = fenoprofen [Guide to Pharmacology:4820]
  PTGS1 dimer:PTGS1 Inhibitors = complex of PTGS1 dimer, PTGS1 Inhibitors
References, PMID: 30139288, 10377455, 17218763, 5284360, 9219313, 24267197, 9626023, 21508345, 30252262
Follows, from another pathway: APAP translocates from extracellular region to cytosol

32. PTGS2 dimer binds PTGS2 inhibitors
While closely similar, PTGS1 and 2 differ sufficiently in the structures of their active sites so that the latter enzyme selectively binds and is inhibited by PTGS2 inhibitors (benzquinamide, carprofen, celecoxib, etodolac, etoricoxib, lumiracoxib, rofecoxib, valdecoxib) (Luong et al. 1996; Smith et al. 2000; Dong et al. 2011).
Inputs: PTGS2 dimer [endoplasmic reticulum membrane] + PTGS2 inhibitors [cytosol]
Outputs: PTGS2 dimer:PTGS2 inhibitors [endoplasmic reticulum membrane]
References, PMID: 21467029, 10966456, 8901870

33. PTGS1,2 dimers bind PTGS Inhibitors
Inhibition of PTGS2 in cells involved in inflammation, fever and pain explains the therapeutic activity of non-specific PTGS inhibitors (paracetamol (APAP), flurbiprofen, diclofenac, meclofenamic acid, nimesulide, ketoprofen, ibuprofen, naproxen, ketorolac, mefenamic acid, oxaprozin, phenylbutazone, piroxicam, suprofen) which show good anti-inflammatory and analgesic efficiency. Due to their simultaneous inhibition of PTGS1, they have side effects like ulcers and upper gastrointestinal complications, as well as increased heart attack and stroke risk (Grosser et al, 2017).
Inputs: PTGS2 dimer [endoplasmic reticulum membrane] + PTGS inhibitors [cytosol] + PTGS1 dimer [endoplasmic reticulum membrane]
Outputs: PTGS2 dimer:PTGS inhibitors [endoplasmic reticulum membrane] + PTGS1 dimer:PTGS Inhibitors [endoplasmic reticulum membrane]
Where:
  PTGS1 dimer:PTGS Inhibitors = complex of PTGS inhibitors, PTGS1 dimer
References, PMID: 10377455, 5284360, 28710775, 9219313, 9626023
Follows, from another pathway: APAP translocates from extracellular region to cytosol

34. ASA- acetylates PTGS2
The ionized form of aspirin, acetylsalicylate (ASA-) reacts spontaneously with one subunit of PTGS2 dimer (Dong et al. 2011) to acetylate serine residue 516 (Lecomte et al. 1994). The modified enzyme is no longer capable of catalyzing the conversion of arachidonate to PGH2, but acquires the ability to convert it to 15R-HETE.
Inputs: PTGS2 dimer [endoplasmic reticulum membrane] + ASA- [cytosol]
Outputs: ST [cytosol] + Ac-PTGS2 dimer [endoplasmic reticulum membrane]
Where:
  ASA- = aspirin [Guide to Pharmacology:4139]
  ST = salicylate
  Ac-PTGS2 dimer = complex of Ac-PTGS2, heme b, PTGS2
  Ac-PTGS2: with O-acetyl-L-serine at 516
References, PMID: 21467029, 8175750
Follows, from another pathway: MCTs mediate proton-coupled transport of monocarboxylates and ketone bodies; SLCO2B1-1 transports ASA- from extracellular region to cytosol of GI cells; SLC22A7 transports ASA-,ST into liver cells
Leads on, in another pathway, to: Ac-PTGS2 dimer oxidises EPA to 18(R)-HpEPE or 18(S)-HpEPE; Arachidonate is oxidised to 15R-HETE by Acetyl-PTGS2; Ac-PTGS2 dimer oxidises DHA to 17(R)-Hp-DHA; Ac-PTGS2 dimer oxidises DHA to 17-HDHA (macrophages)

35. ASA- acetylates PTGS1
The ionized form of aspirin, acetylsalicylate (ASA-) reacts spontaneously with one subunit of PTGS1 dimer to acetylate serine residue 516. The modified enzyme is no longer capable of catalyzing the conversion of arachidonate to PGH2. The identity of the acetylated residue is inferred from data for the humann PTGS2 enzyme (Lecomte et al. 1994) and the ovine PGHS1 enzyme (Loll et al. 1995).
Inputs: ASA- [cytosol] + PTGS1 dimer [endoplasmic reticulum membrane]
Outputs: ST [cytosol] + Ac-PTGS1 dimer [endoplasmic reticulum membrane]
Where:
  Ac-PTGS1 dimer = complex of heme b, PTGS1, Ac-PTGS1
  Ac-PTGS1: with O-acetyl-L-serine at 529
References, PMID: 7552725, 8175750
Follows, from another pathway: MCTs mediate proton-coupled transport of monocarboxylates and ketone bodies; SLCO2B1-1 transports ASA- from extracellular region to cytosol of GI cells; SLC22A7 transports ASA-,ST into liver cells

Genes (15): AKR1C3, CBR1, CYP8B1, HPGD, HPGDS, PRXL2B, PTGDS, PTGES, PTGES2, PTGES3, PTGIS, PTGR2, PTGS1, PTGS2, TBXAS1

These steps make up the pathway: Synthesis of Prostaglandins (PG) and Thromboxanes (TX)
Reactome R-HSA-2162123; GO: prostanoid biosynthetic process (GO:0046457)

Parent pathway: Arachidonate metabolism

The bioactive prostaglandin (PG) signalling molecules, including PGA2, PGE2, PGF2a, and PGI2 (prostacyclin) are synthesised from arachidonate and its products by various prostaglandin synthase type enzymes. Prostaglandin H2 (PGH2) is the starting point for the synthesis of Thromboxanes (TXs) (Buczynski et al. 2009, Vance & Vance 2008). PGs and TXs are collectively known as the prostanoids.
Two enzymes, PTGS1 and 2 (COX1 and 2) both catalyze the two-step conversion of arachidonate to PGH2. PTGS1 is constitutively expressed in many cell types while PTGS2 is induced in response to stress and mediates the syntheses of prostaglandins associated with pain, fever, and inflammation. Aspirin irreversibly inactivates both enzymes (though it acts more efficiently on PTGS1), explaining both its antiinflammatory effects and side effects like perturbed gastic acid secretion. Drugs like celecoxib, by specifically inhibiting PTGS2, have a strong anti-inflammatory effect with fewer side effects. These PTGS2-specific drugs, however, probably because of their effects on the balance of prostaglandin synthesis in platelets and endothelial cells, can also promote blood clot formation (Buczynski et al. 2009; Stables & Gilroy 2011).
References, PMID: 20655950, 19244215